isocarbophos
Rattus norvegicus, Comparative Toxicogenomics Database, MeSH C549713

Isocarbophos results in increased expression of protein:
- Gja1, Icam1, Vcam1 (PMID 26818681)

Isocarbophos results in decreased activity of protein:
- Ache (PMID 26818681)

Isocarbophos results in increased cleavage of protein:
- Casp3 (PMID 26818681)

Effects on cell and tissue processes:
- isocarbophos results in increased angiogenesis, in Hippocampus (PMID 26818681)
- isocarbophos results in decreased cell population proliferation, in Hippocampus, Cholinergic Neurons (PMID 26818681)
- isocarbophos results in increased cell population proliferation, in Hippocampus, Astrocytes (PMID 26818681)
- isocarbophos results in increased leukocyte migration involved in inflammatory response, in Hippocampus (PMID 26818681)
- isocarbophos inhibits the reaction [Acetylcholine results in increased vasodilation], in Cerebral Arteries (PMID 26818681)
